Organism: Canis lupus (Gray wolf)

Member: Cytochrome c oxidase subunit 1, gene MT-CO1, UniProt Q1HKA1, EC 7.1.1.9
  4 Fe(II)-[cytochrome c] + O2 + 8 H(+)(in) => 4 Fe(III)-[cytochrome c] + 2 H2O + 4 H(+)(out) [RHEA:11436]
  Cofactors: heme, Cu cation
  Location: Mitochondrion inner membrane; Multi-pass membrane protein
  Function: Component of the cytochrome c oxidase, the last enzyme in the mitochondrial electron transport chain which drives oxidative phosphorylation. The respiratory chain contains 3 multisubunit complexes succinate dehydrogenase (complex II, CII), ubiquinol-cytochrome c oxidoreductase (cytochrome b-c1 complex, complex III, CIII) and cytochrome c oxidase (complex IV, CIV), that cooperate to transfer electrons derived from NADH and succinate to molecular oxygen, creating an electrochemical gradient over the inner membrane that drives transmembrane transport and the ATP synthase. Cytochrome c oxidase is the component of the respiratory chain that catalyzes the reduction of oxygen to water. Electrons originating from reduced cytochrome c in the intermembrane space (IMS) are transferred via the dinuclear copper A center (CU(A)) of subunit 2 and heme A of subunit 1 to the active site in subunit 1, a binuclear center (BNC) formed by heme A3 and copper B (CU(B)). The BNC reduces molecular oxygen to 2 water molecules using 4 electrons from cytochrome c in the IMS and 4 protons from the mitochondrial matrix.
  Evidence for the pathway: by similarity

Pathway: oxidative phosphorylation (energy metabolism) in Canis lupus (Gray wolf).
